nitroglycerin + NADH = 1,2-dinitroglycerol + nitrite + NAD(+)
Rhea reaction RHEA:80159

Left side:
- nitroglycerin: CHEBI:28787; formula C3H5N3O9, charge 0; SMILES O=[N+]([O-])OCC(CO[N+](=O)[O-])O[N+](=O)[O-]
- NADH [NADH(2−)]: CHEBI:57945; formula C21H27N7O14P2, charge -2; SMILES NC(=O)C1=CN([C@@H]2O[C@H](COP(=O)([O-])OP(=O)([O-])OC[C@H]3O[C@@H](n4cnc5c(N)ncnc54)[C@H](O)[C@@H]3O)[C@@H](O)[C@H]2O)C=CC1
Right side:
- 1,2-dinitroglycerol: CHEBI:18898; formula C3H6N2O7, charge 0; SMILES O=[N+]([O-])OCC(CO)O[N+](=O)[O-]
- nitrite: CHEBI:16301; formula NO2, charge -1; SMILES O=N[O-]
- NAD(+) [NAD(1−)]: CHEBI:57540; formula C21H26N7O14P2, charge -1; SMILES NC(=O)c1ccc[n+]([C@@H]2O[C@H](COP(=O)([O-])OP(=O)([O-])OC[C@H]3O[C@@H](n4cnc5c(N)ncnc54)[C@H](O)[C@@H]3O)[C@@H](O)[C@H]2O)c1
Reaction SMILES (left to right): O=[N+]([O-])OCC(CO[N+](=O)[O-])O[N+](=O)[O-].NC(=O)C1=CN([C@@H]2O[C@H](COP(=O)([O-])OP(=O)([O-])OC[C@H]3O[C@@H](N4C=NC5=C4N=CN=C5N)[C@H](O)[C@@H]3O)[C@@H](O)[C@H]2O)C=CC1>>O=[N+]([O-])OCC(CO)O[N+](=O)[O-].O=N[O-].NC(=O)C1=CC=C[N+]([C@@H]2O[C@H](COP(=O)([O-])OP(=O)([O-])OC[C@H]3O[C@@H](N4C=NC5=C4N=CN=C5N)[C@H](O)[C@@H]3O)[C@@H](O)[C@H]2O)=C1
Status: approved, chemically balanced.
Cross-references: MetaCyc R203-RXN

Enzymes curated in Swiss-Prot (14 proteins, 9 organisms):
- Agrobacterium radiobacter: nerA, Nitroglycerin reductase (O31246; physiological direction left-to-right; experimental; PMID:9401040)
- Homo sapiens (Human): ALDH2, Aldehyde dehydrogenase, mitochondrial (P05091; physiological direction left-to-right; experimental; PMID:16440063, PMID:22988236, PMID:25413692); ALDH1B1, Aldehyde dehydrogenase family 1 member B1, mitochondrial (P30837; physiological direction left-to-right; experimental; PMID:25413692)
- Bos taurus (Bovine): ALDH2, Aldehyde dehydrogenase, mitochondrial (P20000; physiological direction left-to-right; by similarity); ALDH1B1, Aldehyde dehydrogenase family 1 member B1, mitochondrial (P52476; physiological direction left-to-right; by similarity)
- Equus caballus (Horse): ALDH2, Aldehyde dehydrogenase, mitochondrial (P12762; physiological direction left-to-right; by similarity)
- Mesocricetus auratus (Golden hamster): ALDH2, Aldehyde dehydrogenase, mitochondrial (P81178; physiological direction left-to-right; by similarity)
- Mus musculus (Mouse): Aldh2, Aldehyde dehydrogenase, mitochondrial (P47738; physiological direction left-to-right; by similarity); Aldh1b1, Aldehyde dehydrogenase family 1 member B1, mitochondrial (Q9CZS1; physiological direction left-to-right; by similarity)
- Pongo abelii (Sumatran orangutan) (Pongo pygmaeus abelii): ALDH1B1, Aldehyde dehydrogenase family 1 member B1, mitochondrial (Q5R6B5; physiological direction left-to-right; by similarity); ALDH2, Aldehyde dehydrogenase, mitochondrial (Q5RF00; physiological direction left-to-right; by similarity)
- Rattus norvegicus (Rat): Aldh2, Aldehyde dehydrogenase, mitochondrial (P11884; physiological direction left-to-right; by similarity); Aldh1b1, Aldehyde dehydrogenase family 1 member B1, mitochondrial (Q66HF8; physiological direction left-to-right; by similarity)
- Sus scrofa (Pig): ALDH2, Aldehyde dehydrogenase, mitochondrial (Q2XQV4; physiological direction left-to-right; by similarity)

Literature: PMID:9401040
